Pathway figure: Thiol-Redox Regulation in Lung Development and Vascular Remodeling
Paper: Thiol-Redox Regulation in Lung Development and Vascular Remodeling. Gaston Ofman, et al. Antioxid Redox Signal. 2019 Oct 20;31(12):858-873. PMC6751390, F3

Caption: Glutathione redox cycle. GSH is synthesized from the amino acids l-glutamate, l-cysteine, and glycine in a two-step pathway requiring energy from ATP. Glu and Cys are combined via the action of GCL. This dipeptide then combines with Gly via a reaction from GS. GSH undergoes a redox reaction using glutathione peroxidase GPx to detoxify ROIs such as H2O2. GSH is converted to an oxidized form (GSSG) and is recycled back to GSH by the enzymatic reaction of GR, which requires the cofactor NADPH to form a redox cycle. ATP, adenosine-5-triphosphate; Cys, cysteine; GCL, glutamate cysteine ligase; GR, glutathione reductase; GS, glutathione synthetase; GSH, glutathione; NADPH, nicotinamide adenine dinucleotide phosphate.
